Steroids
Homo sapiens, Comparative Toxicogenomics Database, MeSH D013256

Steroids results in increased expression of:
- CYP3A4 (PMID 15955870)

Effects on cell and tissue processes:
- Steroids results in decreased mitotic cell cycle, in Skin, Epithelial Cells, Cells, Cultured (PMID 7271315)
- Steroids results in decreased neuronal action potential, in Forearm, Musculocutaneous Nerve (PMID 25096313)
